ATPAF2 (Homo sapiens): relations recorded in HumanCyc
These relations were computed from reaction records, so a cited paper may support only one of the underlying steps.

ATPAF2 catalyses a step that follows the step catalysed by AK1 [PMID 12110673]; AK2 [PMID 12110673]; AK3 [PMID 12110673]; AK4 [PMID 12110673]; AK5 [PMID 10215863, 12110673]; AK7 [PMID 12110673]; AK8 [PMID 12110673]; DNM1 [PMID 12110673]; DNM1L [PMID 12110673]; DNM2 [PMID 12110673]; DNM3 [PMID 12110673]; GUK1 [PMID 8663313, 12110673]; LHPP [PMID 12110673]; LSG1 [PMID 12110673]; MTG1 [PMID 12110673]; NADK [PMID 11594753, 12110673]; NAXD [PMID 12110673, 21994945]; NME1 [PMID 9924799, 12110673]; NME2 [PMID 9924799, 12110673]; NME2P1 [PMID 12110673]; NME3 [PMID 12110673]; NME4 [PMID 9098850, 12110673]; NME5 [PMID 12110673]; NME6 [PMID 12110673]; NME7 [PMID 12110673].
ATPAF2 catalyses a step that follows the step catalysed by NOCT [PMID 12110673, 31147539]; NTPCR [PMID 12110673, 17291528]; PPA1 [PMID 12110673]; PPA2 [PMID 12110673]; PRUNE1 [PMID 12110673].
ATPAF2 catalyses a step that precedes the step catalysed by ADCY1 [PMID 12110673]; ADCY10 [PMID 12110673]; ADCY2 [PMID 12110673]; ADCY3 [PMID 12110673]; ADCY4 [PMID 12110673]; ADCY5 [PMID 12110673]; ADCY6 [PMID 12110673]; ADCY7 [PMID 12110673]; ADCY8 [PMID 12110673]; ADCY9 [PMID 12110673]; CGAS [PMID 12110673, 30007416]; ENTPD1 [PMID 8529670, 8955160, 12110673]; ENTPD3 [PMID 12110673]; ENTPD8 [PMID 12110673]; NADK [PMID 11594753, 12110673]; NME1 [PMID 9924799, 12110673]; NME2 [PMID 9924799, 12110673]; NME2P1 [PMID 12110673]; NME3 [PMID 12110673]; NME4 [PMID 9098850, 12110673]; NME5 [PMID 12110673]; NME6 [PMID 12110673]; NME7 [PMID 12110673]; OAS1 [PMID 3753689, 12110673]; OAS2 [PMID 3350819, 12110673].
ATPAF2 catalyses a step that precedes the step catalysed by OAS3 [PMID 3350819, 9880533, 12110673].